Biosynthetic pathway of salicylic acid and the modification strategy of this study
The Construction of the Self-Induced Sal System and Its Application in Salicylic Acid Production. Xin Jin, et al. Molecules. 2023 Dec;28(23). PMC10708014, F1

The biosynthetic pathway of salicylic acid and the modification strategy of this study. The abbreviations used in this paragraph are as follows: G6P for glucose 6-phosphate, GL6P for 6-phosphogluconolactone, 6PG for 6-phosphogluconate, Ru5P for ribulose 5-phosphate, R5P for ribose 5-phosphate, X5P for xylulose 5-phosphate, S7P for sedoheptulose 7-phosphate, GAP for glyceraldehyde 3-phosphate, E4P for erythrose 4-phosphate, F6P for fructose 6-phosphate, FBP for fructose bisphosphate, PEP for phosphoenolpyruvate, OAA for oxaloacetate, CIT for citrate, ICI for isocitrate, α-KG for α-ketoglutarate, Suc-CoA for succinyl-CoA, FUM for fumarate, MAL for malate, and DHAP for 3-deoxy-D-arabinoheptulosonate-7-phosphate. The genes mentioned in this paragraph are as follows: aroG encodes 3-deoxy-D-arabinoheptulosonate-7-phosphate (DHAP) synthase, aroL encodes shikimate kinase, ppc encodes phosphoenolpyruvate carboxylase, pchA encodes isochorismate synthase, and pchB encodes isochorismate pyruvate lyase

Possible Homo sapiens genes, matched automatically to the figure's text: MAEA, PAEP, PREP, PTPN22, FBP1, FOLR1, FOLR2, FUBP1, RAB14, THADA, CIT, DHDDS, RASA1, RGS6
